methylatropine
Canis lupus familiaris, Comparative Toxicogenomics Database, MeSH C006649

Effects on cell and tissue processes:
- [Adenosine co-treated with [methylatropine co-treated with Propranolol]] results in decreased regulation of blood pressure, in Arteries (PMID 3929624)
- [Nitroglycerin co-treated with [methylatropine co-treated with Propranolol]] results in decreased regulation of blood pressure, in Arteries (PMID 3929624)
- [Adenosine co-treated with [methylatropine co-treated with Propranolol]] results in decreased regulation of heart rate, in Heart (PMID 3929624)
- methylatropine results in increased regulation of heart rate, in Heart (PMID 6696128)
